One subsystem of Lesiczka2024 - Genome-scale Metabolic Model Midichloria mitochondrii (BioModels MODEL2404170001), a genome-scale metabolic model of Candidatus Midichloria mitochondrii: 8 reactions and 7 genes.
The model assigns no subsystems; reactions are grouped by the KEGG pathway of their KEGG reaction, so a group may be only a fragment of its pathway.

- 2 Acetyl-CoA <=> Acetoacetyl-CoA + Coenzyme A in the cytosol. Acetyl-CoA C-acetyltransferase (EC 2.3.1.9), encoded by Ir9_Mm_01352 or Ir9_Mm_01353. Rhea 21036, 21037; KEGG R00238; MetaNetX MNXR95194.
- 4 Hydroxy 2 oxoglutarate <=> Glyoxylate + Pyruvate in the cytosol. 2-dehydro-3-deoxy-phosphogluconate aldolase (EC 4.1.3.16, 4.1.3.42), no gene assigned. Rhea 18169, 18170; KEGG R00470; MetaNetX MNXR97219.
- L-Serine + 5,6,7,8-Tetrahydrofolate <=> Glycine + H2O + 5,10-Methylenetetrahydrofolate in the cytosol. Glycine hydroxymethyltransferase, reversible (EC 2.1.2.1), encoded by Ir9_Mm_00364. Rhea 15481, 15482; KEGG R00945; MetaNetX MNXR100142.
- ATP + L-Glutamate + Ammonium => ADP + L-Glutamine + H+ + Phosphate in the cytosol. Glutamine synthetase (EC 6.3.1.2), encoded by Ir9_Mm_01275. Rhea 16169, 16170; KEGG R00253; MetaNetX MNXR100024.
- L-Malate + Nicotinamide adenine dinucleotide <=> H+ + Nicotinamide adenine dinucleotide - reduced + Oxaloacetate in the cytosol. Malate dehydrogenase (EC 1.1.1.299, 1.1.1.37), encoded by Ir9_Mm_01366. Rhea 21432, 21433; KEGG R00342; MetaNetX MNXR101439.
- Acetyl-CoA + H2O + Oxaloacetate => Citrate + Coenzyme A + H+ in the cytosol. Citrate synthase (EC 2.3.3.1, 2.3.3.16, 2.3.3.3), encoded by Ir9_Mm_00302. Rhea 16845, 16846; KEGG R00351; MetaNetX MNXR96920.
- Citrate <=> Cis-Aconitate + H2O in the cytosol. Aconitase (half-reaction A, Citrate hydro-lyase) (EC 4.2.1.3), encoded by Ir9_Mm_00197. Rhea 10228, 10229; KEGG R01325; MetaNetX MNXR95386.
- Cis-Aconitate + H2O <=> Isocitrate in the cytosol. Aconitase (half-reaction B, Isocitrate hydro-lyase) (EC 4.2.1.3), encoded by Ir9_Mm_00197. Rhea 22144, 22145; KEGG R01900; MetaNetX MNXR95387.

Genes: Ir9_Mm_01352, Ir9_Mm_01353, Ir9_Mm_00197, Ir9_Mm_00302, Ir9_Mm_00364, Ir9_Mm_01275, Ir9_Mm_01366

Subsystem: Glyoxylate and dicarboxylate metabolism